conotoxin AuIB
Rattus norvegicus, Comparative Toxicogenomics Database, MeSH C115558

Interactions in context:
- [conotoxin AuIB co-treated with triethyl-(beta-4-stilbenoxyethyl)ammonium co-treated with ZM 241385] inhibits the reaction [imidacloprid promotes the reaction [Nicotine results in increased expression of TH mRNA]] (PMID 29246838)
- [conotoxin AuIB co-treated with triethyl-(beta-4-stilbenoxyethyl)ammonium co-treated with ZM 241385] inhibits the reaction [imidacloprid results in increased expression of TH mRNA] (PMID 29246838)
- [conotoxin AuIB co-treated with triethyl-(beta-4-stilbenoxyethyl)ammonium co-treated with ZM 241385] inhibits the reaction [Nicotine results in increased expression of TH mRNA] (PMID 29246838)
- conotoxin AuIB inhibits the reaction [Acetylcholine results in increased expression of TH mRNA] (PMID 29246838)
- conotoxin AuIB inhibits the reaction [imidacloprid promotes the reaction [Acetylcholine results in increased expression of TH mRNA]] (PMID 29246838)
- conotoxin AuIB inhibits the reaction [imidacloprid promotes the reaction [Nicotine results in increased expression of TH mRNA]] (PMID 29246838)
- conotoxin AuIB inhibits the reaction [imidacloprid results in increased expression of TH mRNA] (PMID 29246838)
- conotoxin AuIB inhibits the reaction [Nicotine results in increased expression of TH mRNA] (PMID 29246838)
